Organism: Pseudomonas aeruginosa PAO1
Location: Cytoplasmic Membrane
Specific function: hedgehog receptor activity

Protein: hypothetical protein (PA3079)